UPF0194 membrane protein YbhG (ybhG, b0795, UniProt P75777)

Organism: Escherichia coli K-12 MG1655
General function: transmembrane transport

Gene Ontology
Function: membrane; periplasmic space; transmembrane transport